Pathway figure: Metabolic Pathway of Natural Antioxidants, Antioxidant Enzymes and ROS Providence
Paper: Metabolic Pathway of Natural Antioxidants, Antioxidant Enzymes and ROS Providence. Bernhard Huchzermeyer, et al. Antioxidants (Basel). 2022 Apr;11(4):761. PMC9025363, F2

Caption: Absorption and display of energy in reaction centers and light-harvesting complexes. Chlorophyll a* in its triplet state is sufficiently stable to allow electron transfer reactions to redox components of the electron transport chain.
